XDH deficiency in hypoxanthine oxidation
KEGG network element N00889, Homo sapiens
Type: Variant

## Definition
Hypoxanthine -- XDH*

## Steps
(1) The mutant XDH* fails to act on Hypoxanthine.

## Variants
7498v1 (XDH*)  XDH deficiency

## Metabolites
Hypoxanthine (C00262)

## Genes
XDH; xanthine dehydrogenase (GeneID 7498)

## Network maps
Molybdenum cofactor biosynthesis (nt06025)

## Diseases
Xanthinuria (H00192)

## References
Ichida K et al. Identification of two mutations in human xanthine dehydrogenase gene responsible for classical type I xanthinuria. J Clin Invest 99:2391-7 (1997) PMID:9153281
